MNXR159855: O-antigen group O:17 polymerase yielding a very long O antigen chain length (100 repeat units)

Reaction: Periplasmic O antigen group O:17 polysaccharide with a very long chain length (100 repeat units) + 99 undecaprenyl diphosphate = 100 Periplasmic O antigen group O:3 10 repeat unit on undecaprenyl diphosphate carrier
Not balanced or not checked.
Compounds:
- Periplasmic O antigen group O:17 polysaccharide with a very long chain length (100 repeat units) (MNXM1092297; biggM:OA17_VL)
- undecaprenyl diphosphate (MNXM1364680; chebi:53042), C55H92O7P2, charge 0, SMILES CC(C)=CCCC(C)=CCCC(C)=CCCC(C)=CCCC(C)=CCCC(C)=CCCC(C)=CCCC(C)=CCCC(C)=CCCC(C)=CCCC(C)=CCOP(=O)(O)OP(=O)(O)O
- Periplasmic O antigen group O:3 10 repeat unit on undecaprenyl diphosphate carrier (MNXM1094354; biggM:udcdpgal_a1_3_rmn_a1_4_manac)

The same reaction in each source database:
- BiGG OA17PVL (O-antigen group O:17 polymerase yielding a very long O antigen chain length (100 repeat units)): 99 Undecaprenyl diphosphate + Periplasmic O antigen group O:17 polysaccharide with a very long chain length (100 repeat units) = 100 Periplasmic O antigen group O:3 10 repeat unit on undecaprenyl diphosphate carrier
